Pathway figure: Biosynthesis of PHA from fatty acids via beta-oxidation pathway
Paper: Engineering bacteria for enhanced polyhydroxyalkanoates (PHA) biosynthesis. Guo-Qiang Chen, et al. Synth Syst Biotechnol. 2017 Sep;2(3):192-197. PMC5655382, F1
Automatic matches of the figure's words to Homo sapiens gene names (unchecked): FADD, TECR

Caption: Biosynthesis of PHA from fatty acids via beta-oxidation pathway. Deletions on enzymes (FadA+FadB) in beta-oxidation pathways allow most fatty acid(s) to channel to PHA synthesis, thus significantly improve substrates to product PHA ratios.
